indole-3-acetate inactivation IX

Organism: Arabidopsis thaliana
Source: AraCyc PMN 17

Identifier: PWY-1741
Pathway class: Indole-3-acetate Inactivation
Part of: superpathway of indole-3-acetate conjugate biosynthesis

Summary:
General Background The plant hormone (indol-3-yl)acetate (IAA) can be inactivated via multiple mechanisms A common mechanism involves in non-decarboxylative oxidation. Zea mays readily oxidizes free IAA (indole-3-acetate inactivation I) whereas Populus tremula x Populus tremuloides (hybrid aspen) oxidizes (indol-3-yl)acetyl-L-aspartate (IAA-asp) (indole-3-acetate inactivation II). Arabidopsis thaliana oxidizes both free IAA and IAA-asp (indole-3-acetate inactivation IV). Other inactivation mechanisms involve direct glycosylation (indole-3-acetate inactivation IX), hydroxylation followed by O-glucosylation (indole-3-acetate inactivation III, indole-3-acetate inactivation VII), N-glucosylation (indole-3-acetate inactivation VI), and conjugation with different amino acids (indole-3-acetate inactivation VIII), which could be followed by further hydroxylation (indole-3-acetate inactivation V). About This Pathway There are two types of IAA conjugates: ester and amide conjugates. The ester conjugates are formed with sugars or polyols through an oxygen bridge, whereas the amide conjugates are formed with amino acids or polypeptides through an amide bond. The content of conjugates varies among different plants. The majority of IAA conjugates in Zea mays endosperm are ester conjugates, whereas Arabidopsis thaliana leaves contain mainly amide conjugates. IAA conjugates play important roles in IAA homeostasis. They could serve as either intermediates for further degradation, or storage forms for the free IAA. Both ester and amide conjugates have been reported to be converted back to free IAA by hydrolysis. The biosynthetic pathway of IAA conjugates was best studied in maize endosperm. The first reaction of the pathway, which is energetically unfavorable, is coupled with the next energetically favorable reaction to drive the pathway. Thus maize kernels contain small amounts conjugates of IAA and glucose. The IAA and myo-inositol conjugate can be further glycosylated as shown here.

Steps:
1. UDP-α-D-glucose + (indol-3-yl)acetate => 1-O-(indol-3-ylacetyl)-β-D-glucose + UDP (EC 2.4.1.121; 2.4.1.121-RXN)
   enzyme: indole-3-acetic acid glucosyltransferase, encoded by UGT84B1 (AT2G23260); evidence: PMID 12445128, 11042207. Note: Out of 10 putative UDP-glucosyltransferases from the Arabidopsis genome, only UGT84B1 showed high activity towards IAA in an in-vitro assay using purified recombinant proteins [PMID 11042207]. This protein was also shown to be able to catalyze the glucosylation of the naturally-occuring 2-cis-abscisate, as well as its 'unnatural' counterpart: (-)-ABA. The significance of the dual glucosylation of this enzyme remains uncertain. When constitutively overexpressed in planta the UGT84B1 gene was shown to be able to disturb IAA homeostasis [PMID 11042207, 12445128].
   enzyme: indole-3-acetate beta-glucosyltransferase, encoded by AT2G26790
   enzyme: UDP-glucosyltransferase//abscisic acid glucosyltransferase//UDP-glucose:4-aminobenzoate acylglucosyltransferase, encoded by UGT75B1 (AT1G05560); evidence: PMID 11283335. Note: The Arabidopsis thaliana UGT75B1 gene was shown to encode a protein with glucosyltransferase activity. The enzyme was expressed in E. coli as a GST-fusion protein. The purified protein was assayed for its substrate specificity: the enzyme was shown to catalyze the glucosylation of the naturally-occuring 2-cis-abscisate, as well as its 'unnatural' counterpart (-)-ABA.
   enzyme: indole-3-acetic acid glucosyltransferase, encoded by UGT74D1 (AT2G31750)
   enzyme: UDP-glycosyltransferase 75B2, encoded by UGT75B2 (AT1G05530). Note: The Arabidopsis thaliana UGT75B2 gene was shown to encode a protein with glucosyltransferase activity. The enzyme was expressed in E. coli as a GST-fusion protein. The purified protein was assayed for its substrate specificity: the enzyme was shown to catalyze the glucosylation of the naturally-occuring 2-cis-abscisate, as well as its 'unnatural' counterpart (-)-ABA.
2. myo-inositol + 1-O-(indol-3-ylacetyl)-β-D-glucose => 1D-1-O-(indol-3-yl)acetyl-myo-inositol + β-D-glucopyranose (EC 2.3.1.72; 2.3.1.72-RXN)
   no enzyme is linked to this step in the database
3. UDP-β-L-arabinopyranose + 1D-1-O-(indol-3-yl)acetyl-myo-inositol => H+ + UDP + (indol-3-yl)acetyl-myo-inositol L-arabinoside (EC 2.4.2.34; 2.4.2.34-RXN)
   no enzyme is linked to this step in the database
4. UDP-α-D-galactose + 1D-1-O-(indol-3-yl)acetyl-myo-inositol => H+ + 5-O-(indol-3-ylacetyl-myo-inositol) D-galactoside + UDP (EC 2.4.1.156; 2.4.1.156-RXN)
   no enzyme is linked to this step in the database
   follows step 2

Genes (5): UGT84B1, AT2G26790, UGT75B1, UGT74D1, UGT75B2
